# GABRP
Organism: Homo sapiens
Protein name: Gamma-aminobutyric acid receptor subunit pi

Ligands in cell-cell communication lists:
gamma-Aminobutyric acid: listed by MetaLinksDB; metabolite activation; score 951